EC 3.3.2.10: soluble epoxide hydrolase (BRENDA) (part 14 of 26)

IC50 (continued):
- 0.000004 mM for 4-[3-[4-(methylsulfonyl)phenyl]-1,2,4-oxadiazol-5-yl]-N-(2-phenylcyclopropyl)piperidine-1-carboxamide; Homo sapiens [Shen 2009d]
- 0.000004 mM for 6-(1-methyl-1H-pyrazol-5-yl)-4-oxo-N-(2-phenylcyclopropyl)-3,4-dihydro-1'H-spiro[chromene-2,4'-piperidine]-1'-carboxamide; Homo sapiens [Shen 2009a]
- 0.000004 mM for 6-(methylsulfonyl)-4-oxo-N-(2-phenylcyclopropyl)-3,4-dihydro-1'H-spiro[chromene-2,4'-piperidine]-1'-carboxamide; Homo sapiens [Shen 2009a]
- 0.000004 mM for 7-(trifluoromethyl)-N-[4-(trifluoromethyl)phenyl]-1,2-benzoxazol-3-amine; Homo sapiens [Shen 2009c]
- 0.000004 mM for 7-[2-(trifluoromethyl)phenyl]-N-[5-(trifluoromethyl)pyridin-2-yl]-1,2-benzoxazol-3-amine; Homo sapiens [Shen 2009c]
- 0.000004 mM for cis-4-[4-(3-adamantan-1-yl-ureido)cyclohexyloxy]benzoic acid (in bis-Tris/HCl buffer, pH 7.0, at 25°C); Mus musculus [Liu 2009a]
- 0.000004 mM for N,N'-bis(3-ethyladamantan-1-yl)urea (pH 7.4, 37°C); Homo sapiens [Burmistrov 2018]
- 0.000004 mM for N-(2-phenylcyclopropyl)-3,4-dihydro-1'H-spiro[chromene-2,4'-piperidine]-1'-carboxamide; Homo sapiens [Shen 2009a]
- 0.000004 mM for N-(3,3-diphenylpropyl)-1-(2-ethoxyethyl)-6-oxo-1,6-dihydropyridine-3-carboxamide; Rattus norvegicus [Taylor 2009]
- 0.000004 mM for N-[3-(4-fluorophenyl)-3-(4-methanesulfonyl-phenyl)-propyl]-6-(2,2,2-trifluoro-ethoxy)-nicotinamide; Homo sapiens [Eldrup 2009]
- 0.0000041 mM for 1-adamantan-1-yl-3-(5-butoxypentyl)urea (30°C, pH 7.0); Homo sapiens [Kim 2007b]
- 0.0000041 mM for 4-(5-phenyl-3-[3-[3-(3-trifluoromethyl-phenyl)-ureido]-propyl]-pyrazol-1-yl)-benzenesulfonamide (pH 7.0, 30°C); Homo sapiens [Hwang 2011]
- 0.0000041 mM for methyl 3-[(4-[[(tricyclo[3.3.1.13,7]dec-2-ylcarbamoyl)amino]methyl]piperidin-1-yl)carbonyl]benzoate; Homo sapiens [Jones 2006]
- 0.0000042 mM for 4-(4-cyanophenoxy)-N-(2,4-dichlorobenzyl)piperidine-1-carboxamide; Rattus norvegicus [Eldrup 2010]
- 0.0000042 mM for N-(2,4-dichlorobenzyl)-4-[4-(methylcarbamoyl)phenoxy]piperidine-1-carboxamide; Rattus norvegicus [Eldrup 2010]
- 0.0000043 mM for N,N'-hexane-1,6-diylbis[N'-[2-(adamantan-1-yl)-2-methylpropyl]urea] (pH 7.4, 37°C); Homo sapiens [Burmistrov 2018]
- 0.0000043 mM for N-(2,4-dichlorobenzyl)-4-phenoxypiperidine-1-carboxamide; Rattus norvegicus [Eldrup 2010]
- 0.0000043 mM for N-[[4'-(methylsulfonyl)biphenyl-4-yl]methyl]-6-(3,3,3-trifluoropropoxy)pyridine-3-carboxamide; Rattus norvegicus [Taylor 2009]
- 0.0000044 mM for 1-adamantan-1-yl-3-(5-pentoxybutyl)urea (30°C, pH 7.0); Homo sapiens [Kim 2007b]
- 0.0000044 mM for N-[2-(adamantan-1-yl)ethyl]-N'-[(adamantan-1-yl)methyl]urea (pH 7.4, 37°C); Homo sapiens [Burmistrov 2018]
- 0.0000044 mM for N1-(4-(2-adamantylacetamido)phenyl)-N1-methyl-N2-methyl-N2-(methyloxy)oxalamide (in 25 mM Bis-Tris/HCl, pH 7.0, at 30°C); Homo sapiens [Kim 2014]
- 0.0000045 mM for 4-[[(2R,5R)-5-[[(2-oxoadamantan-1-yl)carbamoyl]amino]piperidin-2-yl]oxy]benzoic acid (pH 7.4, 37°C); Homo sapiens [Burmistrov 2018]
- 0.0000046 mM for 12-(3-adamantane-1-yl-ureido)-dodecanoic acid (pH 7.0, 23°C); Homo sapiens [Wolf 2006]
- 0.0000046 mM for N-(2,4-dichlorobenzyl)-4-[3-(methylsulfonyl)phenoxy]piperidine-1-carboxamide; Rattus norvegicus [Eldrup 2010]
- 0.0000046 mM for N-[2-(trifluoromethoxy)benzyl]-6-(3,3,3-trifluoropropoxy)pyridine-3-carboxamide; Homo sapiens [Taylor 2009]
- 0.0000046 mM for N-cyclopropyl-1-[(2,4-dimethylphenyl)sulfonyl]piperidine-4-carboxamide (pH and temperature not specified in the publication); Homo sapiens [Pecic 2013]
- 0.0000048 mM for N-(3,3-diphenyl-propyl)-isonicotinamide; Rattus norvegicus [Eldrup 2009]
- 0.0000048 mM for N-(3,3-diphenyl-propyl)-nicotinamide; Rattus norvegicus [Eldrup 2009]
- 0.0000049 mM for 4-(3-cyanophenoxy)-N-(2,4-dichlorobenzyl)piperidine-1-carboxamide; Rattus norvegicus [Eldrup 2010]
- 0.0000049 mM for N-(2,4-dichlorobenzyl)-4-[2-(methylsulfonyl)phenoxy]piperidine-1-carboxamide; Rattus norvegicus [Eldrup 2010]
- 0.000005 mM for 1-(1-methylsulfonyl-piperidin-4-yl)-3-(4-trifluoromethoxy-phenyl)-urea; Mus musculus [EnayetAllah 2008]
- 0.000005 mM for 1-(4-(N2-methyl-N2-(methyloxy)oxalamido)benzyl)-3-adamantylurea (in 25 mM Bis-Tris/HCl, pH 7.0, at 30°C); Homo sapiens [Kim 2014]
- 0.000005 mM for 1-[2-methyl-6-(methylamino)pyrimidin-4-yl]-N-[2-(trifluoromethyl)benzyl]piperidine-4-carboxamide (pH and temperature not specified in the publication); Rattus norvegicus [Thalji 2013]
- 0.000005 mM for 1-adamantan-1-yl-3-(5-[2-(2-ethoxyethoxy)ethoxy]pentyl)urea (pH 7.5, 30°C); Rattus norvegicus [Hwang 2007]
- 0.000005 mM for 12-(3-adamantan-1-ylureido)dodecanoic acid butyl ester (in bis-Tris/HCl buffer, pH 7.0, at 25°C); Rattus norvegicus [Liu 2009a]
- 0.000005 mM for 3-(3-amino-3-oxopropyl)-N-(4-chlorophenyl)-3-phenylpiperidine-1-carboxamide; Homo sapiens [Shen 2009b]
- 0.000005 mM for 3-[1-[(4-chlorophenyl)carbamoyl]-3-[4-(trifluoromethyl)phenyl]piperidin-3-yl]propanoic acid; Homo sapiens [Shen 2009b]
- 0.000005 mM for 3-[1-[(4-chlorophenyl)carbamoyl]-3-phenylpiperidin-3-yl]propanoic acid; Homo sapiens [Shen 2009b]
- 0.000005 mM for 3-methyl-3-phenyl-N-[3-[2-(quinoxalin-6-yl)ethyl]benzyl]piperidine-1-carboxamide; Homo sapiens [Shen 2009b]
- 0.000005 mM for 4-(5-[1-[(2-phenylcyclopropyl)carbamoyl]piperidin-4-yl]-1,2,4-oxadiazol-3-yl)benzoic acid; Homo sapiens [Shen 2009d]
- 0.000005 mM for 4-cyano-N-[3,3-bis-(4-fluorophenyl)-propyl]-benzamide; Homo sapiens [Eldrup 2009]
- 0.000005 mM for 5-[1-[(4-chlorophenyl)carbamoyl]-3-phenylpiperidin-3-yl]pentanoic acid; Homo sapiens [Shen 2009b]
- 0.000005 mM for AUDA (pH 7.5, 30°C); Mesocricetus auratus [Hwang 2007]
- 0.000005 mM for N-(2,3-dihydro-1H-inden-1-yl)-4-oxo-3,4-dihydro-1'H-spiro[chromene-2,4'-piperidine]-1'-carboxamide; Homo sapiens [Shen 2009a]
- 0.000005 mM for N-(2-phenylcyclopropyl)-3',4'-dihydro-1H-spiro[piperidine-4,2'-pyrano[3,2-b]pyridine]-1-carboxamide; Homo sapiens [Shen 2009a]
- 0.000005 mM for N-(4-chlorophenyl)-3-[3-(methylamino)-3-oxopropyl]-3-phenylpiperidine-1-carboxamide; Homo sapiens [Shen 2009b]
- 0.000005 mM for N-(4-chlorophenyl)-3-methyl-3-phenylpiperidine-1-carboxamide; Rattus norvegicus [Shen 2009b]
- 0.000005 mM for N-(4-chlorophenyl)-3-phenyl-3-[2-(1H-tetrazol-5-yl)ethyl]piperidine-1-carboxamide; Homo sapiens [Shen 2009b]
- 0.000005 mM for N-[3,3-bis-(4-fluorophenyl)-propyl]-2-(2,2,2-trifluoro-ethoxy)-isonicotinamide; Homo sapiens [Eldrup 2009]
- 0.000005 mM for N-[3,3-bis-(4-fluorophenyl)-propyl]-4-methanesulfonyl-benzamide; Homo sapiens [Eldrup 2009]
- 0.000005 mM for N-[3,3-bis-(4-fluorophenyl)-propyl]-6-(2,2,2-trifluoro-ethoxy)-nicotinamide; Homo sapiens [Eldrup 2009]
- 0.000005 mM for N-[3,3-bis-(4-fluorophenyl)-propyl]-6-hydroxy-nicotinamide; Homo sapiens [Eldrup 2009]
- 0.000005 mM for N-[3-[2-(4-chlorophenyl)ethyl]benzyl]-3-methyl-3-phenylpiperidine-1-carboxamide; Rattus norvegicus [Shen 2009b]
- 0.000005 mM for N-adamantan-1-yl-N'-(5-hydroxypentyl)urea (pH 7.4, 37°C); Mus musculus [Liu 2015]
- 0.0000051 mM for N-[3,3-bis-(4-fluorophenyl)-propyl]-benzamide; Homo sapiens [Eldrup 2009]
- 0.0000051 mM for N-adamantan-1-yl-N'-(3,5,7-trimethyladamantan-1-yl)urea (pH 7.4, 37°C); Rattus norvegicus [Burmistrov 2018]
- 0.0000052 mM for N-(1,3-benzodioxol-5-yl)-1-[(2,4-dimethylphenyl)sulfonyl]piperidine-4-carboxamide (pH and temperature not specified in the publication); Homo sapiens [Pecic 2013]
- 0.0000052 mM for N-(2,4-dichlorobenzyl)-4-[4-(methylsulfamoyl)phenoxy]piperidine-1-carboxamide; Rattus norvegicus [Eldrup 2010]
- 0.0000052 mM for N-(3,5-dimethyladamantan-1-yl)-N'-(1-propanoylpiperidin-4-yl)urea (pH 7.4, 37°C); Mus musculus [Burmistrov 2018]
- 0.0000052 mM for N-cyclopentyl-1-[(2,4-dimethylphenyl)sulfonyl]piperidine-4-carboxamide (pH and temperature not specified in the publication); Homo sapiens [Pecic 2013]
- 0.0000053 mM for 4-([1-[(2,4-dichlorobenzyl)carbamoyl]piperidin-4-yl]oxy)benzoic acid; Rattus norvegicus [Eldrup 2010]
- 0.0000054 mM for N,N'-bis[(adamantan-1-yl)methyl]urea (pH 7.4, 37°C); Homo sapiens [Burmistrov 2018]
- 0.0000054 mM for N-(3,3-diphenylpropyl)-6-(2,2,2-trifluoroethoxy)pyridine-3-carboxamide; Homo sapiens [Taylor 2009]
- 0.0000055 mM for N,N'-bis(3-methyladamantan-1-yl)urea (pH 7.4, 37°C); Mus musculus [Burmistrov 2018]
- 0.0000056 mM for 1-adamantan-1-yl-3-(5-hexoxypropyl)urea (30°C, pH 7.0); Homo sapiens [Kim 2007b]
- 0.0000056 mM for N-(2,4-dichlorobenzyl)-4-[4-(methylsulfonyl)phenoxy]piperidine-1-carboxamide; Rattus norvegicus [Eldrup 2010]
- 0.0000056 mM for N-(2,4-dichlorobenzyl)-4-[4-(trifluoromethoxy)phenyl]piperidine-1-carboxamide; Rattus norvegicus [Eldrup 2010]
- 0.0000058 mM for N-(cyclohexylmethyl)-1-[(2,4-dimethylphenyl)sulfonyl]piperidine-4-carboxamide (pH and temperature not specified in the publication); Homo sapiens [Pecic 2013]
- 0.0000059 mM for 4-(4-chlorophenoxy)-N-(2,4-dichlorobenzyl)piperidine-1-carboxamide; Rattus norvegicus [Eldrup 2010]
- 0.000006 mM for (S)-4-cyano-N-[3-(4-fluorophenyl)-3-(4-methanesulfonyl-phenyl)-propyl]-benzamide; Rattus norvegicus [Eldrup 2009]
- 0.000006 mM for (S)-N-[3-(4-fluorophenyl)-3-(4-methanesulfonyl-phenyl)-propyl]-6-hydroxy-nicotinamide; Homo sapiens [Eldrup 2009]
- 0.000006 mM for 1-[(2,4-dimethylphenyl)sulfonyl]-N-(quinolin-8-yl)piperidine-4-carboxamide (pH and temperature not specified in the publication); Homo sapiens [Pecic 2013]
- 0.000006 mM for 3-methyl-3-phenyl-N-[3-(pyridin-3-yl)propyl]piperidine-1-carboxamide; Rattus norvegicus [Shen 2009b]
- 0.000006 mM for APAU (pH 7.5, 30°C); Rattus norvegicus [Hwang 2007]
- 0.000006 mM for N-(1-acetylpiperidin-4-yl)-N'-(adamant-1-yl)urea (in bis-Tris/HCl buffer, pH 7.0, at 25°C); Rattus norvegicus [Liu 2009a]
- 0.000006 mM for N-(2,4-dichlorobenzyl)-1-(2-ethoxyethyl)-6-oxo-1,6-dihydropyridine-3-carboxamide; Rattus norvegicus [Taylor 2009]
- 0.000006 mM for N-(2,4-dichlorobenzyl)-4-(pyridin-2-yl)piperazine-1-carboxamide; Rattus norvegicus [Eldrup 2010]
- 0.000006 mM for N-(biphenyl-3-yl)-3-methyl-3-phenylpiperidine-1-carboxamide; Rattus norvegicus [Shen 2009b]
- 0.000006 mM for N-[2-(trifluoromethoxy)benzyl]-6-(3,3,3-trifluoropropoxy)pyridine-3-carboxamide; Rattus norvegicus [Taylor 2009]
- 0.000006 mM for N-[3,3-bis-(4-fluorophenyl)-propyl]-2-(2,2,2-trifluoro-ethoxy)-isonicotinamide; Rattus norvegicus [Eldrup 2009]
- 0.000006 mM for N-[3-(4-fluorophenyl)-3-(4-methanesulfonyl-phenyl)-propyl]-6-(2,2,2-trifluoro-ethoxy)-nicotinamide; Rattus norvegicus [Eldrup 2009]
- 0.000006 mM for N-[4-(1H-indol-5-yl)benzyl]-3-methyl-3-phenylpiperidine-1-carboxamide; Rattus norvegicus [Shen 2009b]
- 0.000006 mM for N-adamantan-1-yl-N'-[5-[2-(2-hydroxyethoxy)ethoxy]pentyl]urea (pH 7.4, 37°C); Mus musculus [Liu 2015]
- 0.000006 mM for trans-4-[4-(3-adamantan-1-ylureido)cyclohexyloxy]benzoic acid (pH 7.5, 30°C); Felis catus [Hwang 2007]
- 0.0000061 mM for N-(2,4-dichlorobenzyl)-4-(4-fluorophenoxy)piperidine-1-carboxamide; Rattus norvegicus [Eldrup 2010]
- 0.0000061 mM for N-adamantan-1-yl-N'-(3,5,7-trimethyladamantan-1-yl)urea (pH 7.4, 37°C); Homo sapiens [Burmistrov 2018]
- 0.0000065 mM for N-(3,5,7-trimethyladamantan-1-yl)-4-([[(3,5,7-trimethyladamantan-1-yl)carbamoyl]amino]methyl)piperidine-1-carboxamide (pH 7.4, 37°C); Homo sapiens [Burmistrov 2018]
- 0.0000066 mM for 1-(4-(N2-methyloxyoxalamido)benzyl)-3-adamantylurea (in 25 mM Bis-Tris/HCl, pH 7.0, at 30°C); Homo sapiens [Kim 2014]
- 0.0000066 mM for N-(2,4-dichlorobenzyl)-6-(2,2,2-trifluoroethoxy)pyridine-3-carboxamide; Homo sapiens [Taylor 2009]
- 0.0000067 mM for 1-[(2,4-dimethylphenyl)sulfonyl]-N-[4-(propan-2-yl)phenyl]piperidine-4-carboxamide (pH and temperature not specified in the publication); Homo sapiens [Pecic 2013]
- 0.0000067 mM for N,N'-octane-1,8-diylbis[N'-[2-(adamantan-1-yl)-2-methylpropyl]urea] (pH 7.4, 37°C); Homo sapiens [Burmistrov 2018]
- 0.0000069 mM for 1-[(2,4-dimethylphenyl)sulfonyl]-N-phenylpiperidine-4-carboxamide (pH and temperature not specified in the publication); Homo sapiens [Pecic 2013]
- 0.0000069 mM for t-butyl 4-[2-[(5-chloro-1,3-benzoxazol-2-yl)amino]-2-oxoethyl]piperidine-1-carboxylate (pH 7.4, 22°C); Homo sapiens [Xing 2011]
- 0.000007 mM for (S)-N-[3-(4-fluorophenyl)-3-(4-methanesulfonyl-phenyl)-propyl]-6-hydroxy-nicotinamide; Rattus norvegicus [Eldrup 2009]
- 0.000007 mM for 1-(3,4-dihydro-1'H-spiro[chromene-2,4'-piperidin]-1'-yl)-3-phenylpropan-1-one; Homo sapiens [Shen 2009a]
- 0.000007 mM for 12-(3-adamantan-1-yl-ureido)dodecanoic acid butyl ester; Rattus norvegicus [Iliff 2009]
- 0.000007 mM for 3-(4-fluorophenyl)-3-(4-methanesulfonyl-phenyl)-propylamine; Rattus norvegicus [Eldrup 2009]
- 0.000007 mM for 3-methyl-3-phenyl-N-[3-(pyridin-3-yl)propyl]piperidine-1-carboxamide; Homo sapiens [Shen 2009b]
- 0.000007 mM for 4-[3-(pyridin-2-yl)-1,2,4-oxadiazol-5-yl]-N-[4-(trifluoromethyl)phenyl]piperidine-1-carboxamide; Homo sapiens [Shen 2009d]
- 0.000007 mM for 4-cyano-N-[3,3-bis-(4-fluorophenyl)-propyl]-benzamide; Rattus norvegicus [Eldrup 2009]
- 0.000007 mM for 4-oxo-N-(2-phenylcyclopropyl)-6-(pyridin-4-yl)-3,4-dihydro-1'H-spiro[chromene-2,4'-piperidine]-1'-carboxamide; Rattus norvegicus [Shen 2009a]
- 0.000007 mM for cis-4-[4-(3-adamantan-1-yl-ureido)cyclohexyloxy]benzoic acid (in bis-Tris/HCl buffer, pH 7.0, at 25°C); Rattus norvegicus [Liu 2009a]
- 0.000007 mM for N-(1-acetylpiperidin-4-yl)-N'-(adamant-1-yl) urea; Homo sapiens [Jones 2006]
- 0.000007 mM for N-(1-acetylpiperidin-4-yl)-N'-(adamant-1-yl)urea (in bis-Tris/HCl buffer, pH 7.0, at 25°C); Homo sapiens [Liu 2009a]
- 0.000007 mM for N-(2-phenylcyclopropyl)-4-[3-(pyridin-3-yl)-1,2,4-oxadiazol-5-yl]piperidine-1-carboxamide; Homo sapiens [Shen 2009d]
- 0.000007 mM for N-(2-phenylcyclopropyl)-4-[3-(quinolin-2-yl)-1,2,4-oxadiazol-5-yl]piperidine-1-carboxamide; Homo sapiens [Shen 2009d]
- 0.000007 mM for N-(3,3-diphenyl-propyl)-nicotinamide; Homo sapiens [Eldrup 2009]
- 0.000007 mM for N-(4-bromo-2-cyanobenzyl)-6-(3,3,3-trifluoropropoxy)pyridine-3-carboxamide; Rattus norvegicus [Taylor 2009]
- 0.000007 mM for N-(4-chlorobenzyl)-6-(3,3,3-trifluoropropoxy)pyridine-3-carboxamide; Rattus norvegicus [Taylor 2009]
- 0.000007 mM for N-(biphenyl-3-yl)-3-methyl-3-phenylpiperidine-1-carboxamide; Homo sapiens [Shen 2009b]
- 0.000007 mM for N-[(3'-chlorobiphenyl-4-yl)methyl]-3-methyl-3-phenylpiperidine-1-carboxamide; Rattus norvegicus [Shen 2009b]
- 0.000007 mM for N-[3,3-bis-(4-fluorophenyl)-propyl]-4-methanesulfonyl-benzamide; Rattus norvegicus [Eldrup 2009]
- 0.000007 mM for N-[3,3-bis-(4-fluorophenyl)-propyl]-6-hydroxy-nicotinamide; Rattus norvegicus [Eldrup 2009]
- 0.000007 mM for N-[3-(4-fluorophenyl)-3-(4-methanesulfonyl-phenyl)-propyl]-4-methanesulfonyl-benzamide; Homo sapiens [Eldrup 2009]
- 0.000007 mM for N-[4-(1H-indol-5-yl)benzyl]-3-methyl-3-phenylpiperidine-1-carboxamide; Homo sapiens [Shen 2009b]
- 0.0000072 mM for 1,4-(tetramethylene)bis[(adamant-1-yl)urea] (pH and temperature not specified in the publication); Homo sapiens [Burmistrov 2014]
- 0.0000072 mM for N-[3,3-bis-(4-fluorophenyl)-propyl]-nicotinamide; Rattus norvegicus [Eldrup 2009]
- 0.0000073 mM for 1,8-(octamethylene)bis[[(adamant-1-yl)methyl]urea] (pH and temperature not specified in the publication); Homo sapiens [Burmistrov 2014]
- 0.0000073 mM for N-(2,4-dichlorobenzyl)-6-(2,2,2-trifluoroethoxy)pyridine-3-carboxamide; Rattus norvegicus [Taylor 2009]
- 0.0000075 mM for 4-(1,3-benzoxazol-2-yl)-N-(2-phenylcyclopropyl)piperidine-1-carboxamide; Homo sapiens [Shen 2009d]
- 0.0000076 mM for N-[3,3-bis-(4-fluorophenyl)-propyl]-benzamide; Rattus norvegicus [Eldrup 2009]
- 0.0000078 mM for N-(3,3-diphenylpropyl)-6-(2,2,2-trifluoroethoxy)pyridine-3-carboxamide; Rattus norvegicus [Taylor 2009]
- 0.0000079 mM for N-(3,3-diphenyl-propyl)-isonicotinamide; Homo sapiens [Eldrup 2009]
- 0.0000079 mM for N-cycloheptyl-1-[(2,4,6-trimethylphenyl)sulfonyl]piperidine-4-carboxamide; Homo sapiens [Xie 2009]
- 0.0000079 mM for N-cycloheptyl-1-[(2,4,6-trimethylphenyl)sulfonyl]piperidine-4-carboxamide (pH and temperature not specified in the publication); Homo sapiens [Pecic 2013]
- 0.0000079 mM for N1-(4-((2-adamantylacetamido)methyl)phenyl)-N1-methyl-N2-methyl-N2-methyloxyoxalamide (in 25 mM Bis-Tris/HCl, pH 7.0, at 30°C); Homo sapiens [Kim 2014]
- 0.000008 mM for (S)-4-cyano-N-[3-(4-fluorophenyl)-3-(4-methanesulfonyl-phenyl)-propyl]-benzamide; Homo sapiens [Eldrup 2009]
- 0.000008 mM for 1-[5-[2-(2-ethoxyethoxy)ethoxy]pentyl]-3-tricyclo[3.3.1.13,7]dec-1-ylurea (recombinant enzyme expressed in Escherichia coli); Homo sapiens [Nishi 2010]
- 0.000008 mM for 3-[3-(biphenyl-4-yl)-1-[(4-chlorophenyl)carbamoyl]piperidin-3-yl]propanoic acid; Homo sapiens [Shen 2009b]
- 0.000008 mM for 3-methyl-3-phenyl-N-[[2'-(trifluoromethyl)biphenyl-4-yl]methyl]piperidine-1-carboxamide; Homo sapiens [Shen 2009b]
- 0.000008 mM for 4'-hydroxy-N-(2-phenylcyclopropyl)-3',4'-dihydro-1H-spiro[piperidine-4,2'-pyrano[3,2-b]pyridine]-1-carboxamide; Homo sapiens [Shen 2009a]
- 0.000008 mM for 4-(trifluoromethyl)-N-[4-(trifluoromethyl)phenyl]-1,2-benzoxazol-3-amine; Homo sapiens [Shen 2009c]
- 0.000008 mM for 4-[3-(pyridin-2-yl)-1,2,4-oxadiazol-5-yl]-N-(1,2,3,4-tetrahydronaphthalen-2-yl)piperidine-1-carboxamide; Homo sapiens [Shen 2009d]
- 0.000008 mM for 4-oxo-N-(3-phenylcyclopentyl)-3,4-dihydro-1'H-spiro[chromene-2,4'-piperidine]-1'-carboxamide; Homo sapiens [Shen 2009a]
- 0.000008 mM for 6'-(methylsulfonyl)-N-(2-phenylcyclopropyl)-1H,4'H-spiro[azepane-4,3'-chromene]-1-carboxamide; Homo sapiens [Shen 2009a]
- 0.000008 mM for 7-(1H-indol-5-yl)-N-[5-(trifluoromethyl)pyridin-2-yl]-1,2-benzoxazol-3-amine; Homo sapiens [Shen 2009c]
- 0.000008 mM for N-(2-chloro-4-cyanobenzyl)-6-(3,3,3-trifluoropropoxy)pyridine-3-carboxamide; Rattus norvegicus [Taylor 2009]
- 0.000008 mM for N-(4-chlorophenyl)-3-[3-(morpholin-4-yl)-3-oxopropyl]-3-phenylpiperidine-1-carboxamide; Homo sapiens [Shen 2009b]
- 0.000008 mM for N-[3,3-bis-(4-fluorophenyl)-propyl]-nicotinamide; Homo sapiens [Eldrup 2009]
- 0.000008 mM for N-[3-(4-fluorophenyl)-3-(4-methanesulfonyl-phenyl)-propyl]-4-methanesulfonyl-benzamide; Rattus norvegicus [Eldrup 2009]
- 0.000008 mM for N-[3-(4-fluorophenyl)-3-(4-methanesulfonyl-phenyl)-propyl]-nicotinamide; Homo sapiens [Eldrup 2009]
- 0.000008 mM for trans-4-[4-(3-adamantan-1-yl-ureido)cyclohexyloxy]benzoic acid (in bis-Tris/HCl buffer, pH 7.0, at 25°C); Mus musculus, Rattus norvegicus [Liu 2009a]
- 0.000008 mM for trans-4-[4-(3-adamantan-1-ylureido)cyclohexyloxy]benzoic acid (pH 7.5, 30°C); Mus musculus, Rattus norvegicus [Hwang 2007]
- 0.0000081 mM for N-(3,3-diphenylpropyl)-6-oxo-1,6-dihydropyridine-3-carboxamide; Homo sapiens [Taylor 2009]
- 0.0000082 mM for 1-[3-(3-morpholin-4-ylpropoxy)phenyl]-3-[4-(trifluoromethoxy)phenyl]urea; Homo sapiens [Anandan 2009]
- 0.0000083 mM for 1-[(2,4-dimethylphenyl)sulfonyl]-N-(naphthalen-2-yl)piperidine-4-carboxamide (pH and temperature not specified in the publication); Homo sapiens [Pecic 2013]
- 0.0000085 mM for 6-amino-N-(3,3-diphenylpropyl)pyridine-3-carboxamide; Rattus norvegicus [Taylor 2009]
- 0.0000085 mM for methyl 4-[([1-[(2,4-dimethylphenyl)sulfonyl]piperidin-4-yl]carbonyl)amino]benzoate (pH and temperature not specified in the publication); Homo sapiens [Pecic 2013]
- 0.0000085 mM for N,N'-hexane-1,6-diylbis[N'-(3-ethyladamantan-1-yl)urea] (pH 7.4, 37°C); Homo sapiens [Burmistrov 2018]
- 0.0000087 mM for N-(2-chlorophenyl)-1-[(2,4-dimethylphenyl)sulfonyl]piperidine-4-carboxamide (pH and temperature not specified in the publication); Homo sapiens [Pecic 2013]
- 0.000009 mM for 1-[5-[2-(2-ethoxyethoxy)ethoxy]pentyl]-3-tricyclo[3.3.1.13,7]dec-1-ylurea (recombinant enzyme expressed in Sf9 cells); Homo sapiens [Nishi 2010]
- 0.000009 mM for 4-oxo-N-[(1S,2R)-2-phenylcyclopropyl]-3,4-dihydro-1'H-spiro[chromene-2,4'-piperidine]-1'-carboxamide; Rattus norvegicus [Shen 2009a]
- 0.000009 mM for APAU (pH 7.5, 30°C); Mus musculus [Hwang 2007]
- 0.000009 mM for N-(1-acetylpiperidin-4-yl)-N'-(adamant-1-yl)urea (in bis-Tris/HCl buffer, pH 7.0, at 25°C); Mus musculus [Liu 2009a]
- 0.000009 mM for N-(2-phenylcyclopropyl)-4-[3-(pyridin-2-yl)-1,2,4-oxadiazol-5-yl]piperidine-1-carboxamide; Homo sapiens [Shen 2009d]
- 0.000009 mM for N-(2-phenylcyclopropyl)-4-[3-[2-(trifluoromethyl)phenyl]-1,2,4-oxadiazol-5-yl]piperidine-1-carboxamide; Homo sapiens [Shen 2009d]
- 0.000009 mM for N-(3,3-diphenylpropyl)-6-[2-(pyrrolidin-1-yl)ethyl]pyridine-3-carboxamide; Rattus norvegicus [Taylor 2009]
- 0.000009 mM for N-[3,3-bis-(4-fluorophenyl)-propyl]-6-(2,2,2-trifluoro-ethoxy)-nicotinamide; Rattus norvegicus [Eldrup 2009]
- 0.0000091 mM for 6-amino-N-(3,3-diphenylpropyl)pyridine-3-carboxamide; Homo sapiens [Taylor 2009]
- 0.0000091 mM for methyl 4-[[(tricyclo[3.3.1.13,7]dec-1-ylcarbonyl)amino]methyl]benzoate (in 25 mM Bis-Tris/HCl, pH 7.0, at 30°C); Homo sapiens [Kim 2014]
- 0.0000094 mM for N,N'-hexane-1,6-diylbis(N'-[3-[(adamantan-1-yl)oxy]propyl]urea) (pH 7.4, 37°C); Homo sapiens [Burmistrov 2018]
- 0.0000096 mM for N-adamantan-1-yl-N'-(3,5-dimethyladamantan-1-yl)urea (pH 7.4, 37°C); Homo sapiens [Burmistrov 2018]
- 0.00001 mM for 1-(3,4-dihydro-1'H-spiro[chromene-2,4'-piperidin]-1'-yl)-3-phenylpropan-1-one; Rattus norvegicus [Shen 2009a]
- 0.00001 mM for 1-[4-methyl-6-(methylamino)pyridin-2-yl]-N-[2-(trifluoromethyl)benzyl]piperidine-4-carboxamide (pH and temperature not specified in the publication); Rattus norvegicus [Thalji 2013]
- 0.00001 mM for 12-(3-adamantan-1-yl-ureido)dodecanoic acid (purified recombinant enzyme); Mus musculus [Ulu 2008]
- 0.00001 mM for 12-(3-adamantan-1-ylureido)dodecanoic acid (in bis-Tris/HCl buffer, pH 7.0, at 25°C); Mus musculus [Liu 2009a]
- 0.00001 mM for 3,4-dihydro-1'H-spiro[chromene-2,4'-piperidin]-1'-yl[4-(trifluoromethyl)phenyl]methanone; Rattus norvegicus [Shen 2009a]
- 0.00001 mM for 4-[3-(isoquinolin-1-yl)-1,2,4-oxadiazol-5-yl]-N-(2-phenylcyclopropyl)piperidine-1-carboxamide; Homo sapiens [Shen 2009d]
- 0.00001 mM for 7-[3-(trifluoromethyl)phenyl]-N-[5-(trifluoromethyl)pyridin-2-yl]-1,2-benzoxazol-3-amine; Homo sapiens [Shen 2009c]
- 0.00001 mM for AUDA (pH 7.5, 30°C); Mus musculus [Hwang 2007]
- 0.00001 mM for N-(3,3-diphenylpropyl)-6-oxo-1,6-dihydropyridine-3-carboxamide; Rattus norvegicus [Taylor 2009]
- 0.00001 mM for N-(4-chlorophenyl)-3-(3-hydroxypropyl)-3-phenylpiperidine-1-carboxamide; Rattus norvegicus [Shen 2009b]
- 0.0000104 mM for 1,4-(tetramthylene)bis[(adamant-2-yl)urea] (pH and temperature not specified in the publication); Homo sapiens [Burmistrov 2014]
- 0.000011 mM for 12-(3-adamantan-1-ylureido)dodecanoic acid (in bis-Tris/HCl buffer, pH 7.0, at 25°C); Rattus norvegicus [Liu 2009a]
- 0.000011 mM for 3-methyl-3-phenyl-N-[[2'-(trifluoromethyl)biphenyl-4-yl]methyl]piperidine-1-carboxamide; Rattus norvegicus [Shen 2009b]
- 0.000011 mM for 4-(1H-pyrrol-1-yl)-N-[4-(trifluoromethoxy)phenyl]piperidine-1-carboxamide; Rattus norvegicus [Eldrup 2010]
- 0.000011 mM for 6'-(methylsulfonyl)-N-(2-phenylcyclopropyl)-1H,4'H-spiro[azepane-4,3'-chromene]-1-carboxamide; Homo sapiens [Shen 2009a]
- 0.000011 mM for 6-(methylsulfonyl)-4-oxo-N-(2-phenylcyclopropyl)-3,4-dihydro-1'H-spiro[chromene-2,4'-piperidine]-1'-carboxamide; Homo sapiens [Shen 2009a]
- 0.000011 mM for AUDA (pH 7.5, 30°C); Rattus norvegicus [Hwang 2007]
- 0.000011 mM for N-(1-tert-butoxypiperidin-4-yl)-1-[(2,4,6-trimethylphenyl)sulfonyl]piperidine-4-carboxamide; Homo sapiens [Xie 2009]
- 0.000011 mM for N-(2-phenylcyclopropyl)-3,4-dihydro-1'H-spiro[chromene-2,4'-piperidine]-1'-carboxamide; Rattus norvegicus [Shen 2009a]
- 0.000011 mM for N-[2-[4-(benzyloxy)phenyl]ethyl]-2-hydroxy-4-[(3S,5S)-tricyclo[3.3.1.13,7]dec-1-yl]butanamide; Homo sapiens [Anandan 2009]
- 0.000011 mM for N-[4-chloro-2-(methylsulfonyl)benzyl]-6-(3,3,3-trifluoropropoxy)pyridine-3-carboxamide; Rattus norvegicus [Taylor 2009]
- 0.0000117 mM for 3-[4-[(1-[[(1S,2R,3R)-2-methyl-3-phenylcyclopropyl]carbamoyl]piperidin-4-yl)oxy]phenyl]propanoic acid (pH and temperature not specified in the publication); Rattus norvegicus [Takai 2015]
- 0.000012 mM for 1-(1-acetylpiperidin-4-yl)-3-[4-(trifluoromethoxy)phenyl]urea; Homo sapiens [Tsai 2010]
- 0.000012 mM for 1-[(2,4-dimethylphenyl)sulfonyl]-N-(4-nitrophenyl)piperidine-4-carboxamide (pH and temperature not specified in the publication); Homo sapiens [Pecic 2013]
- 0.000012 mM for 1-trifluoromethoxyphenyl-3-(1-acetylpiperidin-4-yl)urea (in bis-Tris/HCl buffer, pH 7.0, at 25°C); Homo sapiens [Liu 2009a]
- 0.000012 mM for 3-[1-[(4-chlorophenyl)carbamoyl]-3-[3-(trifluoromethyl)phenyl]piperidin-3-yl]propanoic acid; Homo sapiens [Shen 2009b]
- 0.000012 mM for 3-[4-[(1-[[(1S,2R,3R)-2-methyl-3-phenylcyclopropyl]carbamoyl]piperidin-4-yl)oxy]phenyl]propanoic acid (pH and temperature not specified in the publication); Homo sapiens [Takai 2015]
- 0.000012 mM for 3-methyl-N-[4-(trifluoromethoxy)phenyl]piperidine-1-carboxamide; Rattus norvegicus [Eldrup 2010]
- 0.000012 mM for 4-[1-[(4-chlorophenyl)carbamoyl]-3-phenylpiperidin-3-yl]butanoic acid; Homo sapiens [Shen 2009b]
- 0.000012 mM for 6-(methylsulfonyl)-4-oxo-N-(2-phenylcyclopropyl)-3,4-dihydro-1'H-spiro[chromene-2,4'-piperidine]-1'-carboxamide; Rattus norvegicus [Shen 2009a]
- 0.000012 mM for N-(2,4-dichlorobenzyl)-4-(pyridin-2-ylmethyl)piperidine-1-carboxamide; Rattus norvegicus [Eldrup 2010]
- 0.000012 mM for N-(2,4-dichlorobenzyl)-4-[4-(trifluoromethoxy)phenoxy]piperidine-1-carboxamide; Rattus norvegicus [Eldrup 2010]
- 0.000012 mM for N-(4-bromo-2-cyanobenzyl)-6-(3,3,3-trifluoropropoxy)pyridine-3-carboxamide; Homo sapiens [Taylor 2009]
- 0.000012 mM for N-(4-chlorophenyl)-3-[2-(dimethylamino)ethyl]-3-phenylpiperidine-1-carboxamide; Homo sapiens [Shen 2009b]
- 0.000012 mM for N-[[4'-(methylsulfonyl)biphenyl-4-yl]methyl]-6-(3,3,3-trifluoropropoxy)pyridine-3-carboxamide; Homo sapiens [Taylor 2009]
- 0.0000122 mM for N-[(adamantan-1-yl)methyl]-N'-[4-(adamantan-1-yl)phenyl]urea (pH 7.4, 37°C); Homo sapiens [Burmistrov 2018]
- 0.0000126 mM for N-(cyclohexylmethyl)-1-[(2,4,6-trimethylphenyl)sulfonyl]piperidine-4-carboxamide; Homo sapiens [Xie 2009]
- 0.0000127 mM for N-(2-chloro-6-fluorobenzyl)-1-[(2,4,6-trimethylphenyl)sulfonyl]piperidine-4-carboxamide; Homo sapiens [Xie 2009]
- 0.0000128 mM for N-[1-(adamantan-1-yl)ethyl]-N'-[(3-ethyladamantan-1-yl)methyl]urea (pH 7.4, 37°C); Homo sapiens [Burmistrov 2018]
- 0.000013 mM for 1-(4-chlorophenyl)-3-(3,4-dichlorophenyl)urea; Homo sapiens [Tsai 2010]
- 0.000013 mM for 1-[(2,4-dimethylphenyl)sulfonyl]-N-(quinolin-6-yl)piperidine-4-carboxamide (pH and temperature not specified in the publication); Homo sapiens [Pecic 2013]
- 0.000013 mM for 6-[(1-methyl-1H-pyrazol-5-yl)amino]-4-oxo-N-(2-phenylcyclopropyl)-3,4-dihydro-1'H-spiro[chromene-2,4'-piperidine]-1'-carboxamide; Rattus norvegicus [Shen 2009a]
- 0.000013 mM for N-(2-phenylcyclopropyl)-4-[3-(pyrazin-2-yl)-1,2,4-oxadiazol-5-yl]piperidine-1-carboxamide; Homo sapiens [Shen 2009d]
- 0.0000133 mM for 1-[1-(2-methylpropanoyl)piperidin-4-yl]-3-[4-(trifluoromethoxy)phenyl]urea (in sodium phosphate buffer (0.1 M, pH 7.4), at 30°C); Rattus norvegicus [Lee 2014]
- 0.0000138 mM for N-[2-(adamantan-1-yl)butyl]-N'-(3,5-dimethyladamantan-1-yl)urea (pH 7.4, 37°C); Homo sapiens [Burmistrov 2018]
- 0.000014 mM for (R)-4-cyano-N-[3-(4-fluorophenyl)-3-(4-methanesulfonyl-phenyl)-propyl]-benzamide; Homo sapiens [Eldrup 2009]
- 0.000014 mM for 1-[5-[2-(2-ethoxyethoxy)ethoxy]pentyl]-3-tricyclo[3.3.1.13,7]dec-1-ylurea; Homo sapiens [Tsai 2010]
- 0.000014 mM for 1-adamantan-1-yl-3-(5-[2-(2-ethoxyethoxy)ethoxy]pentyl)urea (pH 7.4, 30°C); Homo sapiens [Hwang 2007]
- 0.000014 mM for 1-adamantan-3-(5-(2-(2-ethylethoxy)ethoxy)pentyl)urea (purified recombinant enzyme); Homo sapiens [Ulu 2008]
- 0.000014 mM for IK950 (in 25 mM Bis-Tris/HCl, pH 7.0, at 30°C); Homo sapiens [Kim 2014]
- 0.000014 mM for N-(2-chloro-4-cyanobenzyl)-6-(3,3,3-trifluoropropoxy)pyridine-3-carboxamide; Homo sapiens [Taylor 2009]
- 0.000014 mM for N-(2-phenylcyclopropyl)-4-[3-(pyridin-4-yl)-1,2,4-oxadiazol-5-yl]piperidine-1-carboxamide; Homo sapiens [Shen 2009d]
- 0.000014 mM for N-[(3'-chlorobiphenyl-4-yl)methyl]-3-methyl-3-phenylpiperidine-1-carboxamide; Homo sapiens [Shen 2009b]
- 0.000014 mM for N-[2-chloro-4-(methylsulfamoyl)benzyl]-6-(3,3,3-trifluoropropoxy)pyridine-3-carboxamide; Homo sapiens [Taylor 2009]
- 0.000014 mM for N-[3-(4-fluorophenyl)-3-(4-methanesulfonyl-phenyl)-propyl]-nicotinamide; Rattus norvegicus [Eldrup 2009]
- 0.000014 mM for N-adamantan-1-yl-N'-[5-[2-(2-ethoxyethoxy)ethoxy]pentyl]urea (pH 7.4, 37°C); Homo sapiens [Liu 2015]
- 0.0000144 mM for N-[(1s,2R,3S)-2,3-diphenylcyclopropyl]-4-methylpiperazine-1-carboxamide (pH and temperature not specified in the publication); Homo sapiens [Takai 2015]
- 0.0000147 mM for 1-adamantanyl-3-(5-(2-(2-ethoxyethoxy)ethoxy)pentyl)urea; Homo sapiens [Shen 2009c]
- 0.000015 mM for 1-(1-acetylpiperidin-4-yl)-3-tricyclo[3.3.1.13,7]dec-1-ylurea; Homo sapiens [Tsai 2010]
- 0.000015 mM for 4-benzyl-N-(2,4-dichlorobenzyl)-4-hydroxypiperidine-1-carboxamide; Rattus norvegicus [Eldrup 2010]
- 0.000015 mM for APAU (pH 7.4, 30°C); Homo sapiens [Hwang 2007]
- 0.000015 mM for N-(2,4-dichlorobenzyl)-4-(pyrimidin-2-yloxy)piperidine-1-carboxamide; Rattus norvegicus [Eldrup 2010]
- 0.000015 mM for N-(4-chlorophenyl)-3-(2-hydroxyethyl)-3-phenylpiperidine-1-carboxamide; Rattus norvegicus [Shen 2009b]
- 0.000015 mM for N-[2-chloro-4-(methylsulfonyl)benzyl]-6-(3,3,3-trifluoropropoxy)pyridine-3-carboxamide; Homo sapiens [Taylor 2009]
- 0.000015 mM for N-adamantan-1-yl-N'-[5-[2-(2-hydroxyethoxy)ethoxy]pentyl]urea (pH 7.4, 37°C); Homo sapiens [Liu 2015]
- 0.000016 mM for 1-benzyl-3-tricyclo[3.3.1.13,7]dec-1-ylurea (in 25 mM Bis-Tris/HCl, pH 7.0, at 30°C); Homo sapiens [Kim 2014]

References:
[Wolf 2006] Wolf, N.M.; Morisseau, C.; Jones, P.D.; Hock, B.; Hammock, B.D. Development of a high-throughput screen for soluble epoxide hydrolase inhibition (2006), Anal. Biochem., 355, 71-80.
[Jones 2006] Jones, P.D.; Tsai, H.J.; Do, Z.N.; Morisseau, C.; Hammock, B.D. Synthesis and SAR of conformationally restricted inhibitors of soluble epoxide hydrolase (2006), Bioorg. Med. Chem. Lett., 16, 5212-5216.
[Hwang 2007] Hwang, S.H.; Tsai, H.J.; Liu, J.Y.; Morisseau, C.; Hammock, B.D. Orally bioavailable potent soluble epoxide hydrolase inhibitors (2007), J. Med. Chem., 50, 3825-3840.
[Kim 2007b] Kim, I.H.; Tsai, H.J.; Nishi, K.; Kasagami, T.; Morisseau, C.; Hammock, B.D. 1,3-disubstituted ureas functionalized with ether groups are potent inhibitors of the soluble epoxide hydrolase with improved pharmacokinetic properties (2007), J. Med. Chem., 50, 5217-5226.
[Anandan 2009] Anandan, S.K.; Do, Z.N.; Webb, H.K.; Patel, D.V.; Gless, R.D. Non-urea functionality as the primary pharmacophore in soluble epoxide hydrolase inhibitors (2009), Bioorg. Med. Chem. Lett., 19, 1066-1070.
[Xie 2009] Xie, Y.; Liu, Y.; Gong, G.; Smith, D.H.; Yan, F.; Rinderspacher, A.; Feng, Y.; Zhu, Z.; Li, X.; Deng, S.X.; Branden, L.; Vidovi?, D.; Chung, C.; Schuerer, S.; Morisseau, C.; Hammock, B.D.; Landry, D.W. Discovery of potent non-urea inhibitors of soluble epoxide hydrolase (2009), Bioorg. Med. Chem. Lett., 19, 2354-2359.
[Liu 2009a] Liu, J.Y.; Tsai, H.J.; Hwang, S.H.; Jones, P.D.; Morisseau, C.; Hammock, B.D. Pharmacokinetic optimization of four soluble epoxide hydrolase inhibitors for use in a murine model of inflammation (2009), Br. J. Pharmacol., 156, 284-296.
[EnayetAllah 2008] EnayetAllah, A.E.; Luria, A.; Luo, B.; Tsai, H.J.; Sura, P.; Hammock, B.D.; Grant, D.F. Opposite regulation of cholesterol levels by the phosphatase and hydrolase domains of soluble epoxide hydrolase (2008), J. Biol. Chem., 283, 36592-36598.
[Ulu 2008] Ulu, A.; Davis, B.B.; Tsai, H.J.; Kim, I.H.; Morisseau, C.; Inceoglu, B.; Fiehn, O.; Hammock, B.D.; Weiss, R.H. Soluble epoxide hydrolase inhibitors reduce the development of atherosclerosis in apolipoprotein e-knockout mouse model (2008), J. Cardiovasc. Pharmacol., 52, 314-323.
[Shen 2009a] Shen, H.C.; Ding, F.X.; Wang, S.; Xu, S.; Chen, H.S.; Tong, X.; Tong, V.; Mitra, K.; Kumar, S.; Zhang, X.; Chen, Y.; Zhou, G.; Pai, L.Y.; Alonso-Galicia, M.; Chen, X.; Zhang, B.; Tata, J.R.; Berger, J.P.; Colletti, S.L. Discovery of spirocyclic secondary amine-derived tertiary ureas as highly potent, selective and bioavailable soluble epoxide hydrolase inhibitors (2009), Bioorg. Med. Chem. Lett., 19, 3398-3404.
[Shen 2009b] Shen, H.C.; Ding, F.X.; Deng, Q.; Xu, S.; Chen, H.S.; Tong, X.; Tong, V.; Zhang, X.; Chen, Y.; Zhou, G.; Pai, L.Y.; Alonso-Galicia, M.; Zhang, B.; Roy, S.; Tata, J.R.; Berger, J.P.; Colletti, S.L. Discovery of 3,3-disubstituted piperidine-derived trisubstituted ureas as highly potent soluble epoxide hydrolase inhibitors (2009), Bioorg. Med. Chem. Lett., 19, 5314-5320.
[Shen 2009c] Shen, H.C.; Ding, F.X.; Deng, Q.; Xu, S.; Tong, X.; Zhang, X.; Chen, Y.; Zhou, G.; Pai, L.Y.; Alonso-Galicia, M.; Roy, S.; Zhang, B.; Tata, J.R.; Berger, J.P.; Colletti, S.L. A strategy of employing aminoheterocycles as amide mimics to identify novel, potent and bioavailable soluble epoxide hydrolase inhibitors (2009), Bioorg. Med. Chem. Lett., 19, 5716-5721.
[Taylor 2009] Taylor, S.J.; Soleymanzadeh, F.; Eldrup, A.B.; Farrow, N.A.; Muegge, I.; Kukulka, A.; Kabcenell, A.K.; De Lombaert, S. Design and synthesis of substituted nicotinamides as inhibitors of soluble epoxide hydrolase (2009), Bioorg. Med. Chem. Lett., 19, 5864-5868.
[Eldrup 2010] Eldrup, A.B.; Soleymanzadeh, F.; Farrow, N.A.; Kukulka, A.; De Lombaert, S. Optimization of piperidyl-ureas as inhibitors of soluble epoxide hydrolase (2010), Bioorg. Med. Chem. Lett., 20, 571-575.
[Tsai 2010] Tsai, H.J.; Hwang, S.H.; Morisseau, C.; Yang, J.; Jones, P.D.; Kasagami, T.; Kim, I.H.; Hammock, B.D. Pharmacokinetic screening of soluble epoxide hydrolase inhibitors in dogs (2010), Eur. J. Pharm. Sci., 40, 222-238.
[Iliff 2009] Iliff, J.J.; Alkayed, N.J. Soluble epoxide hydrolase inhibition: targeting multiple mechanisms of ischemic brain injury with a single agent (2009), Future Neurol., 4, 179-199.
[Shen 2009d] Shen, H.; Ding, F.; Wang, S.; Deng, Q.; Zhang, X.; Chen, Y.; Zhou, G.; Xu, S.; Chen, H.; Tong, X.; Tong, V.; Mitra, K.; Kumar, S.; Tsai, C.; Stevenson, A.; Pai, L.; Alonso-Galicia, M.; Chen, X.; Soisson, S.; Roy, S.; Zhang, B.; Tata, J.; Berger, J.; Colle Discovery of a highly potent, selective, and bioavailable soluble epoxide hydrolase inhibitor with excellent ex vivo target engagement (2009), J. Med. Chem., 52, 5009-5012.
[Eldrup 2009] Eldrup, A.B.; Soleymanzadeh, F.; Taylor, S.J.; Muegge, I.; Farrow, N.A.; Joseph, D.; McKellop, K.; Man, C.C.; Kukulka, A.; De Lombaert, S. Structure-based optimization of arylamides as inhibitors of soluble epoxide hydrolase (2009), J. Med. Chem., 52, 5880-5895.
[Nishi 2010] Nishi, K.; Kim, I.H.; Ma, S.J. Expression of the human soluble epoxide hydrolase in Escherichia coli by auto-induction for the study of high-throughput inhibition assays (2010), Protein Expr. Purif., 69, 34-38.
[Xing 2011] Xing, L.; McDonald, J.J.; Kolodziej, S.A.; Kurumbail, R.G.; Williams, J.M.; Warren, C.J.; ONeal, J.M.; Skepner, J.E.; Roberds, S.L. Discovery of potent inhibitors of soluble epoxide hydrolase by combinatorial library design and structure-based virtual screening (2011), J. Med. Chem., 54, 1211-1222.
[Hwang 2011] Hwang, S.H.; Wagner, K.M.; Morisseau, C.; Liu, J.Y.; Dong, H.; Wecksler, A.T.; Hammock, B.D. Synthesis and structure-activity relationship studies of urea-containing pyrazoles as dual inhibitors of cyclooxygenase-2 and soluble epoxide hydrolase (2011), J. Med. Chem., 54, 3037-3050.
[Thalji 2013] Thalji, R.K.; McAtee, J.J.; Belyanskaya, S.; Brandt, M.; Brown, G.D.; Costell, M.H.; Ding, Y.; Dodson, J.W.; Eisennagel, S.H.; Fries, R.E.; Gross, J.W.; Harpel, M.R.; Holt, D.A.; Israel, D.I.; Jolivette, L.J.; Krosky, D.; Li, H.; Lu, Q.; Mandichak, T.; Roethke, T.; Schnackenberg, C.G.; Schwartz, B.; Shewchuk, L.M. Discovery of 1-(1,3,5-triazin-2-yl)piperidine-4-carboxamides as inhibitors of soluble epoxide hydrolase (2013), Bioorg. Med. Chem. Lett., 23, 3584-3588.
[Pecic 2013] Pecic, S.; Pakhomova, S.; Newcomer, M.E.; Morisseau, C.; Hammock, B.D.; Zhu, Z.; Rinderspacher, A.; Deng, S.X. Synthesis and structure-activity relationship of piperidine-derived non-urea soluble epoxide hydrolase inhibitors (2013), Bioorg. Med. Chem. Lett., 23, 417-421.
[Burmistrov 2014] Burmistrov, V.; Morisseau, C.; Lee, K.S.; Shihadih, D.S.; Harris, T.R.; Butov, G.M.; Hammock, B.D. Symmetric adamantyl-diureas as soluble epoxide hydrolase inhibitors (2014), Bioorg. Med. Chem. Lett., 24, 2193-2197.
[Kim 2014] Kim, I.H.; Lee, I.H.; Nishiwaki, H.; Hammock, B.D.; Nishi, K. Structure-activity relationships of substituted oxyoxalamides as inhibitors of the human soluble epoxide hydrolase (2014), Bioorg. Med. Chem., 22, 1163-1175.
[Lee 2014] Lee, K.S.; Liu, J.Y.; Wagner, K.M.; Pakhomova, S.; Dong, H.; Morisseau, C.; Fu, S.H.; Yang, J.; Wang, P.; Ulu, A.; Mate, C.A.; Nguyen, L.V.; Hwang, S.H.; Edin, M.L.; Mara, A.A.; Wulff, H.; Newcomer, M.E.; Zeldin, D.C.; Hammock, B.D. Optimized inhibitors of soluble epoxide hydrolase improve in vitro target residence time and in vivo efficacy (2014), J. Med. Chem., 57, 7016-7030.
[Liu 2015] Liu, J.Y.; Tsai, H.J.; Morisseau, C.; Lango, J.; Hwang, S.H.; Watanabe, T.; Kim, I.H.; Hammock, B.D. In vitro and in vivo metabolism of N-adamantyl substituted urea-based soluble epoxide hydrolase inhibitors (2015), Biochem. Pharmacol., 98, 718-731 .
[Burmistrov 2018] Burmistrov, V.; Morisseau, C.; Harris, T.R.; Butov, G.; Hammock, B.D. Effects of adamantane alterations on soluble epoxide hydrolase inhibition potency, physical properties and metabolic stability (2018), Bioorg. Chem., 76, 510-527 .
[Takai 2015] Takai, K.; Chiyo, N.; Nakajima, T.; Nariai, T.; Ishikawa, C.; Nakatani, S.; Ikeno, A.; Yamamoto, S.; Sone, T. Three-dimensional rational approach to the discovery of potent substituted cyclopropyl urea soluble epoxide hydrolase inhibitors (2015), Bioorg. Med. Chem. Lett., 25, 1705-1708 .